maj (ZFIN:ZDB-GENE-070117-2189)
Organism: Danio rerio
Type: Gene Ontology causal activity model

Annotated activities:
- ZDB-GENE-070117-2189 acts causally upstream of or within ventricular system development [mutant phenotype: PMID 9007242]
- ZDB-GENE-070117-2189 acts causally upstream of or within central nervous system maturation [mutant phenotype: PMID 9007242]